YJL132W (SGD:S000003668)
Organism: Saccharomyces cerevisiae S288C
Type: Gene Ontology causal activity model

Annotated activities:
- YJL132W has no recorded molecular function [no data found: GO_REF:0000015]
- YJL132W has no recorded biological process [no data found: GO_REF:0000015]
Other statements:
- YJL132W (located in fungal-type vacuole) [high throughput direct assay: PMID 26928762]
- YJL132W (located in membrane) [direct assay: PMID 11935221]